Organism: Homo sapiens
Source: UniProt family, family

Members (4):
1. PPP2R2A, PPP2R2B, PPP2R2C, PPP2R2D

Category: Phosphatase 2A regulatory subunit B